MNXR203578: reaction in the MetaNetX namespace

Reaction: 5-bromo-L-tryptophan (MNXM1369749) + 2 H(+) (MNXM1) + O2 (MNXM735438) + NADPH (MNXM738702) + bromide (MNXM740736) = 5,7-dibromo-L-tryptophan (MNXM1411925) + NADP(+) (MNXM5) + 2 H2O (WATER)
Mass and charge balanced.

The same reaction in each source database:
- Rhea 82467: 5-bromo-L-tryptophan + bromide + NADPH + O2 + 2 H(+) = 5,7-dibromo-L-tryptophan + NADP(+) + 2 H2O
